1,2,3-trichlorobenzene dihydrodiol (cpd22744) in ModelSEED biochemistry

formula C6H5Cl3O2, charge 0, mass 214.0; SMILES O[C@@H]1C(Cl)=C(Cl)C(Cl)=C[C@@H]1O; InChIKey GPDKUIYQHXBVLA-DZSWIPIPSA-N

Synonyms: (1R,2S)-3,4,5-trichlorocyclohexa-3,5-diene-1,2-diol; 3,4,5-trichloro-cis-1,2-dihydroxy-1,2-dihydrocyclohexa-3,5-diene

MetaCyc CPD-10628

Formed in:
- NADH + O2 + H+ + 1,2,3-Trichlorobenzene => NAD + 1,2,3-trichlorobenzene dihydrodiol (rxn25908)
Consumed in:
- NAD + 1,2,3-trichlorobenzene dihydrodiol <=> NADH + H+ + 3,4,5-trichlorocatechol (rxn25909)